A KEGG ortholog group

[Pathways]
  Polycomb repressive complex (map03083)

[Diseases]
  Myelodysplastic syndrome (H01481)
  Bohring-Opitz syndrome (H02047)
  Bainbridge-Ropers syndrome (H02382)
  Myelodysplastic/myeloproliferative neoplasms (H02410)
  Chronic myelomonocytic leukemia (H02411)
  Atypical chronic myeloid leukemia (H02412)
  Neurodevelopmental disorder with histone modification defect (H02803)
  Shashi-Pena syndrome (H02855)

[Functional classification]
  KEGG Orthology (KO) > Brite Hierarchies > Protein families: genetic information processing > Chromosome and associated proteins
  Chromosome and associated proteins > Eukaryotic type > Histone modification proteins > Polycomb repressive complex (PRC) and associated proteins > PR-DUB complex

This ortholog is additional sex combs-like protein.
KEGG ortholog K11471
Symbol: ASXL

[Genes in model organisms]
  Homo sapiens (human): ASXL1, ASXL2, ASXL3
  Mus musculus (house mouse): Asxl3, Asxl1, Asxl2
  Drosophila melanogaster (fruit fly): Asx
  Rattus norvegicus (rat): Asxl3, Asxl1, Asxl2
  Danio rerio (zebrafish): asxl2, asxl1

[References]
  Park UH et al. Additional sex comb-like (ASXL) proteins 1 and 2 play opposite roles in adipogenesis via reciprocal regulation of peroxisome proliferator-activated receptor {gamma}. J Biol Chem 286:1354-63 (2011) doi:10.1074/jbc.M110.177816
